One subsystem of Curated model of A. baumannii ATCC 19606 (BioModels MODEL2406250008), a genome-scale metabolic model of Acinetobacter baumannii ATCC 19606 = CIP 70.34 = JCM 6841: 2 reactions and 3 genes.

1. 5-Formyltetrahydrofolate cyclo-ligase (ADP-forming), EC 6.3.3.2
   ATP + H+ + Folinic acid <-> ADP + Orthophosphate + 5,10-Methenyltetrahydrofolate  (cytoplasm)
   Genes: PROKKA_00295

2. phosphoribosylglycinamide formyltransferase, EC 2.1.2.2
   5'-Phosphoribosylglycinamide + 5,10-Methenyltetrahydrofolate + H2O -> 5'-Phosphoribosyl-N-formylglycinamide + Tetrahydrofolate  (cytoplasm)
   Genes: PROKKA_01997 or PROKKA_03202

Subsystem: One carbon pool by folate; rn01100 Metabolic pathways